New Potential Agents for Malignant Melanoma Treatment—Most Recent Studies 2020–2022
New Potential Agents for Malignant Melanoma Treatment—Most Recent Studies 2020–2022. Paweł Kozyra, et al. Int J Mol Sci. 2022 Jun;23(11):6084. PMC9180979, F1

A simplified scheme of the most studied signaling pathways for the development of melanoma: (a) MAPK pathway, (b) PI3K pathway.
